Reaction: H2O + 4-Cyanophenyl-alpha-D-N-acetylneuraminic acid <-> N-Acetylneuraminate + 4-Cyanophenol (SABIO-RK)

Micromonospora viridifaciens: exo-alpha-sialidase (EC 3.2.1.18), nedA (Q02834). Source: Bacterial and viral sialidases: contribution of the conserved active site glutamate to catalysis (PMID 22133027).
  4-Cyanophenyl-alpha-D-N-acetylneuraminic acid + H2O => N-Acetylneuraminate + 4-Cyanophenol
  4-Cyanophenyl-alpha-D-N-acetylneuraminic acid + H2O => 4-Cyanophenol + N-Acetylneuraminate
  values for mutant E260C, pH 5.25, 25.0 °C: Km(4-Cyanophenyl-alpha-D-N-acetylneuraminic acid) 2.9e-06 M, kcat(4-Cyanophenyl-alpha-D-N-acetylneuraminic acid) 0.0814 s^-1, kcat/Km(4-Cyanophenyl-alpha-D-N-acetylneuraminic acid) 2.8e+04 M^-1 s^-1
  values for mutant E260D, pH 5.25, 25.0 °C: kcat/Km(4-Cyanophenyl-alpha-D-N-acetylneuraminic acid) 1.287e+05 M^-1 s^-1